L-proline biosynthesis in Histophilus somni (strain 2336) (Haemophilus somnus)

Class: Amino-acid biosynthesis

Sub-pathway: L-glutamate 5-semialdehyde from L-glutamate
Step 2 of 2: Gamma-glutamyl phosphate reductase, gene proA (HSM_0733), UniProt B0USH2, EC 1.2.1.41
  L-glutamate 5-semialdehyde + phosphate + NADP(+) = L-glutamyl 5-phosphate + NADPH + H(+) [RHEA:19541]
  Location: Cytoplasm
  Evidence for the pathway: by sequence model
